RHEA:74451: 1-(5Z,8Z,11Z,14Z-eicosatetraenoyl)-sn-glycero-3-phosphocholine(out) + H(+)(out) = 1-(5Z,8Z,11Z,14Z-eicosatetraenoyl)-sn-glycero-3-phosphocholine(in) + H(+)(in)

Participants:
- 1-(5Z,8Z,11Z,14Z-eicosatetraenoyl)-sn-glycero-3-phosphocholine [1-arachidonoyl-sn-glycero-3-phosphocholine] (outside): CHEBI:74344; formula C28H50NO7P, charge 0; SMILES CCCCC/C=C\C/C=C\C/C=C\C/C=C\CCCC(=O)OC[C@@H](O)COP(=O)([O-])OCC[N+](C)(C)C
- H(+) [hydron] (outside): CHEBI:15378; formula H, charge 1; SMILES [H+]
- 1-(5Z,8Z,11Z,14Z-eicosatetraenoyl)-sn-glycero-3-phosphocholine [1-arachidonoyl-sn-glycero-3-phosphocholine] (inside): CHEBI:74344; formula C28H50NO7P, charge 0; SMILES CCCCC/C=C\C/C=C\C/C=C\C/C=C\CCCC(=O)OC[C@@H](O)COP(=O)([O-])OCC[N+](C)(C)C
- H(+) [hydron] (inside): CHEBI:15378; formula H, charge 1; SMILES [H+]
Reaction SMILES (left to right): [H][C@@](O)(COC(=O)CCC/C=C\C/C=C\C/C=C\C/C=C\CCCCC)COP(=O)([O-])OCC[N+](C)(C)C.[H+]>>[H][C@@](O)(COC(=O)CCC/C=C\C/C=C\C/C=C\C/C=C\CCCCC)COP(=O)([O-])OCC[N+](C)(C)C.[H+]
Status: approved, transport across a membrane, chemically balanced.
Specific form of: a 1-acyl-sn-glycero-3-phosphocholine(out) + H(+)(out) = a 1-acyl-sn-glycero-3-phosphocholine(in) + H(+)(in) (RHEA:74435)

Enzymes curated in Swiss-Prot (4 proteins, 4 organisms):
- Homo sapiens (Human): SPNS1, Protein spinster homolog 1 (Q9H2V7; experimental; PMID:36161949, PMID:37075117)
- Mus musculus (Mouse): Spns1, Protein spinster homolog 1 (Q8R0G7; experimental; PMID:36161949)
- Bos taurus (Bovine): SPNS1, Protein spinster homolog 1 (Q08DX7; by similarity)
- Rattus norvegicus (Rat): Spns1, Protein spinster homolog 1 (Q2YDU8; by similarity)

Literature: PMID:36161949
